Reaction: (2E)-2-hydroxypenta-2,4-dienoate + 2-methylpropanoate = 2-Hydroxy-6-oxo-6-isopropyl-2,4-dienoate + H2O
Not balanced or not checked.
Compounds:
- (2E)-2-hydroxypenta-2,4-dienoate (MNXM1107795; chebi:60886), C5H5O3, charge -1, SMILES C=C/C=C(/O)C(=O)[O-]
- 2-methylpropanoate (MNXM1137660; chebi:48944), C4H7O2, charge -1, SMILES CC(C)C(=O)[O-]
- 2-Hydroxy-6-oxo-6-isopropyl-2,4-dienoate (MNXM165938; sabiorkM:27644)
- H2O (WATER; mnx:WATER), H2O, charge 0, SMILES [H]O[H]

The same reaction in each source database:
- SABIO-RK: H2O + 2-Hydroxy-6-oxo-6-isopropyl-2,4-dienoate = 2-Hydroxy-2,4-pentadienoate + Isobutanoate

Names: 2,6-dioxo-6-phenylhexa-3-enoate hydrolase
EC numbers: 3.1.1; 3.7.1.8 (2,6-dioxo-6-phenylhexa-3-enoate hydrolase)
Source identifiers: SABIO-RK 12371
MetaNetX MNXR131267
